A mathematical model (Mus musculus)

Compartments: Environment (size 1) GO:0043245; Organism (size 1) FMA:20394

Species
- iron_in_Plasma [Organism]: symbol s1; simple molecule; initial 100; BTO:0000131; CHEBI:24875; KEGG C00023
- iron_in_Bone Marrow [Organism]: symbol s2; simple molecule; initial 0; BTO:0000141; CHEBI:24875; KEGG C00023
- iron_in_RBC [Organism]: symbol s3; simple molecule; initial 0; BTO:0000424; CHEBI:24875; KEGG C00023
- iron_in_Spleen [Organism]: symbol s4; simple molecule; initial 0; BTO:0001281; CHEBI:24875; KEGG C00023
- iron_in_Liver [Organism]: symbol s5; simple molecule; initial 0; BTO:0000759; CHEBI:24875; KEGG C00023
- iron_in_Muscle [Organism]: symbol s6; simple molecule; initial 0; BTO:0001103; CHEBI:24875; KEGG C00023
- iron_in_Duodenum [Organism]: symbol s7; simple molecule; initial 0; BTO:0000365; CHEBI:24875; KEGG C00023
- iron_in_Integument [Organism]: symbol s8; simple molecule; initial 0; BTO:0000634; CHEBI:24875; KEGG C00023
- iron_in_Intestine [Organism]: symbol s9; simple molecule; initial 0; BTO:0000648; CHEBI:24875; KEGG C00023
- iron_Ions_Outside [Environment]: symbol s10; simple molecule; initial 0; GO:0043245; CHEBI:24875; KEGG C00023
- iron_in_Heart [Organism]: symbol s11; simple molecule; initial 0; BTO:0000562; CHEBI:24875; KEGG C00023
- iron_in_Lungs [Organism]: symbol s12; simple molecule; initial 0; BTO:0000763; CHEBI:24875; KEGG C00023
- iron_in_Kidneys [Organism]: symbol s13; simple molecule; initial 0; BTO:0000671; CHEBI:24875; KEGG C00023
- iron_in_Testes [Organism]: symbol s14; simple molecule; initial 0; BTO:0001363; CHEBI:24875; KEGG C00023
- iron_in_Stomach [Organism]: symbol s15; simple molecule; initial 0; BTO:0001307; CHEBI:24875; KEGG C00023
- iron_in_Fat [Organism]: symbol s16; simple molecule; initial 0; BTO:0001487; CHEBI:24875; KEGG C00023
- iron_in_Brain [Organism]: symbol s17; simple molecule; initial 0; BTO:0000142; CHEBI:24875; KEGG C00023

Reactions
1. re1: iron_in_Plasma [Organism] => iron_in_Bone Marrow [Organism]
   rate = s1 * k1
   with k1 (1kp_bon) = 13.22
   GO:0006826
2. re2: iron_in_Bone Marrow [Organism] => iron_in_RBC [Organism]
   rate = s2 * k1
   with k1 (27kbon_rbc) = 1.85
   GO:0006826
3. re3: iron_in_RBC [Organism] => iron_in_Spleen [Organism]
   rate = s3 * k1
   with k1 (29krbc_spl) = 0.03
   GO:0006826
4. re4: iron_in_Spleen [Organism] => iron_in_Plasma [Organism]
   rate = s4 * k1
   with k1 (23kspl_p) = 14.61
   GO:0006826
5. re5: iron_in_Bone Marrow [Organism] => iron_in_Spleen [Organism]
   rate = s2 * k1
   with k1 (28kbon_spl) = 0.56
   GO:0006826
6. re6: iron_in_Plasma [Organism] => iron_in_Liver [Organism]
   rate = s1 * k1
   with k1 (4kp_liv) = 2.27
   GO:0006826
7. re7: iron_in_Liver [Organism] => iron_in_Plasma [Organism]
   rate = s5 * k1
   with k1 (15kliv_p) = 0.25
   GO:0006826
8. re8: iron_in_Plasma [Organism] => iron_in_Muscle [Organism]
   rate = s1 * k1
   with k1 (8kp_mus) = 0.96
   GO:0006826
9. re9: iron_in_Muscle [Organism] => iron_in_Plasma [Organism]
   rate = s6 * k1
   with k1 (18kmus_p) = 0.03
   GO:0006826
10. re10: iron_in_Plasma [Organism] => iron_in_Duodenum [Organism]
   rate = s1 * k1
   with k1 (10kp_duo) = 0.02
   GO:0006826
11. re11: iron_in_Plasma [Organism] => iron_in_Intestine [Organism]
   rate = s1 * k1
   with k1 (3kp_int) = 0.98
   GO:0006826
12. re12: iron_in_Plasma [Organism] => iron_in_Integument [Organism]
   rate = s1 * k1
   with k1 (6kp_intg) = 1.04
   GO:0006826
13. re14: iron_in_Intestine [Organism] => iron_Ions_Outside [Environment]
   rate = s9 * k1
   with k1 (25kint_out) = 0.3
   GO:0006826
14. re15: iron_in_Integument [Organism] => iron_Ions_Outside [Environment]
   rate = s8 * k1
   with k1 (24kintg_out) = 0.03
   GO:0006826
15. re16: iron_in_Plasma [Organism] => iron_in_Heart [Organism]
   rate = s1 * k1
   with k1 (12kp_hea) = 0.11
   GO:0006826
16. re17: iron_in_Heart [Organism] => iron_in_Plasma [Organism]
   rate = s11 * k1
   with k1 (21khea_p) = 0.06
   GO:0006826
17. re18: iron_in_Plasma [Organism] => iron_in_Lungs [Organism]
   rate = s1 * k1
   with k1 (9kp_lun) = 0.79
   GO:0006826
18. re19: iron_in_Lungs [Organism] => iron_in_Plasma [Organism]
   rate = s12 * k1
   with k1 (19klung_p) = 0.41
   GO:0006826
19. re22: iron_in_Plasma [Organism] => iron_in_Kidneys [Organism]
   rate = s1 * k1
   with k1 (2kp_kid) = 0.42
   GO:0006826
20. re23: iron_in_Kidneys [Organism] => iron_in_Plasma [Organism]
   rate = s13 * k1
   with k1 (14kkid_p) = 0.2
   GO:0006826
21. re24: iron_in_Plasma [Organism] => iron_in_Testes [Organism]
   rate = s1 * k1
   with k1 (13kp_tes) = 0.04
   GO:0006826
22. re25: iron_in_Testes [Organism] => iron_in_Plasma [Organism]
   rate = s14 * k1
   with k1 (22ktes_p) = 0.05
   GO:0006826
23. re26: iron_in_Plasma [Organism] => iron_in_Stomach [Organism]
   rate = s1 * k1
   with k1 (5kp_sto) = 0.09
   GO:0006826
24. re28: iron_in_Plasma [Organism] => iron_in_Fat [Organism]
   rate = s1 * k1
   with k1 (7kp_fat) = 0.04
   GO:0006826
25. re29: iron_in_Fat [Organism] => iron_in_Plasma [Organism]
   rate = s16 * k1
   with k1 (17kfat_p) = 0.1
   GO:0006826
26. re30: iron_in_Plasma [Organism] => iron_in_Brain [Organism]
   rate = s1 * k1
   with k1 (11kp_bra) = 0.03
   GO:0006826
27. re31: iron_in_Brain [Organism] => iron_in_Plasma [Organism]
   rate = s17 * k1
   with k1 (20kbra_p) = 0.02
   GO:0006826
28. re33: iron_in_Duodenum [Organism] => iron_in_Plasma [Organism]
   rate = k1 * s7
   with k1 (26kduo_p) = 0.17
   GO:0006826
29. re34: iron_in_Stomach [Organism] => iron_Ions_Outside [Environment]
   rate = k1 * s15
   with k1 (16ksto_out) = 0.18
   GO:0006826

This is Tiago2010_FeMetabolism_FeDeficient (BioModels BIOMD0000000259).

Organism: Mus musculus
Publication: PMID 20704761
Annotated as: GO:0006826, GO:0060586, GO:0034756

This a model from the article:
Systems analysis of iron metabolism: the network of iron pools and fluxes
Tiago JS Lopes, Tatyana Luganskaja, Maja Vujic-Spasic, Matthias W Hentze, Martina U Muckenthaler, K laus Schumann and Jens G Reich BMC Systems Biology2010, Aug 13;4(1):112. 20704761,
Abstract:
Background
Every cell of the mammalian organism needs iron in numerous oxido-reductive processes as well as fo r transport and storage of oxygen. The versatility of ionic iron makes it a toxic entity which can catalyze the production of radicals that damage vital membranous and macromolecular assemblies in t he cell. The mammalian organism maintains therefore a complex regulatory network of iron uptake, ex cretion and intra-body distribution. Intracellular regulation in different cell types is intertwine d with a global hormonal signaling structure. Iron deficiency as well as excess of iron are frequen t and serious human disorders. They can affect every cell, but also the organism as a whole.
Results
Here, we present a kinematic model of the dynamic system of iron pools and fluxes. It is based on f errokinetic data and chemical measurements in C57BL6 wild-type mice maintained on iron-deficient, i ron-adequate, or iron-loaded diet. The tracer iron levels in major tissues and organs (16 compartme nt) were followed for 28 days. The evaluation resulted in a whole-body model of fractional clearanc e rates. The analysis permits calculation of absolute flux rates in the steady-state, of iron distr ibution into different organs, of tracer-accessible pool sizes and of residence times of iron in th e different compartments in response to three states of iron-repletion induced by the dietary regim e.
Conclusions
This mathematical model presents a comprehensive physiological picture of mice under three differen t diets with varying iron contents. The quantitative results reflect systemic properties of iron me tabolism: dynamic closedness, hierarchy of time scales, switch-over response and dynamics of iron s torage in parenchymal organs. Therefore, we could assess which parameters will change under dietary perturbations and study in quantitative terms when those changes take place.
This model corresponds to the Iron Deficient condition - Mice